MNXR201153: reaction in the MetaNetX namespace

Reaction: diphosphate + (+)-(R)-germacrene A = (2Z,6Z)-farnesyl diphosphate
Mass and charge balanced.
Compounds:
- diphosphate (MNXM11; chebi:33019), HO7P2, charge -3, SMILES [H]OP(=O)([O-])OP(=O)([O-])[O-]
- (+)-(R)-germacrene A (MNXM1363795; chebi:41595), C15H24, charge 0, SMILES C=C(C)[C@H]1C/C=C(\C)CC/C=C(\C)CC1
- (2Z,6Z)-farnesyl diphosphate (MNXM732546; chebi:60374), C15H25O7P2, charge -3, SMILES CC(C)=CCC/C(C)=C\CC/C(C)=C\COP(=O)([O-])OP(=O)([O-])[O-]

The same reaction in each source database:
- Rhea 68776: (2Z,6Z)-farnesyl diphosphate = germacrene A + diphosphate
